# (2S)-[(R)-Hydroxy(phenyl)methyl]succinyl-CoA
KEGG compound C09819
Also called: (Hydroxymethylphenyl)succinyl-CoA; (R,S)-2-(alpha-Hydroxybenzyl)succinyl-CoA

Properties:
  Formula: C32H46N7O20P3S
  Exact mass: 973.1731
  Mol weight: 973.73

Reactions:
  (2S)-[(R)-Hydroxy(phenyl)methyl]succinyl-CoA + NAD+ <=> (S)-2-Benzoylsuccinyl-CoA + NADH + H+ (R05575, EC 1.1.1.429)
  E-Phenylitaconyl-CoA + H2O <=> (2S)-[(R)-Hydroxy(phenyl)methyl]succinyl-CoA (R05599, EC 4.2.1.180, 4.2.1.-)

Pathways:
  Toluene degradation (map00623)
  Metabolic pathways (map01100)
  Microbial metabolism in diverse environments (map01120)
  Degradation of aromatic compounds (map01220)

Modules:
  Toluene degradation, anaerobic, toluene => benzoyl-CoA (M00418)

Cross-references:
  PubChem: 12007
  NIKKAJI: J2.771.189H
